Reaction: glutarate + (7R)-7-aminocephalosporanate = (7R)-7-(4-carboxybutanamido)cephalosporanate + H2O
Mass and charge balanced.
Compounds:
- glutarate (MNXM1021; chebi:30921), C5H6O4, charge -2, SMILES O=C([O-])CCCC(=O)[O-]
- (7R)-7-aminocephalosporanate (MNXM4186; chebi:58501), C10H12N2O5S, charge 0, SMILES CC(=O)OCC1=C(C(=O)[O-])N2C(=O)[C@@H]([NH3+])[C@H]2SC1
- (7R)-7-(4-carboxybutanamido)cephalosporanate (MNXM3402; chebi:58693), C15H16N2O8S, charge -2, SMILES CC(=O)OCC1=C(C(=O)[O-])N2C(=O)[C@@H](NC(=O)CCCC(=O)[O-])[C@H]2SC1
- H2O (WATER; mnx:WATER), H2O, charge 0, SMILES [H]O[H]

The same reaction in each source database:
- KEGG: (7R)-7-(4-Carboxybutanamido)cephalosporanate + H2O <=> 7-Aminocephalosporanic acid + Glutarate
- MetaCyc: (7R)-7-(4-carboxybutanamido)cephalosporanate + H2O = (7R)-7 aminocephalosporanate + glutarate
- Rhea: (7R)-7-(4-carboxybutanamido)cephalosporanate + H2O = (7R)-7-aminocephalosporanate + glutarate
- SABIO-RK: H2O + (7R)-7-(4-Carboxybutanamido)cephalosporanate = Glutarate + 7-Aminocephalosporanic acid
- ModelSEED: H2O + 7-Glutarylaminocephalosporanate = Glutarate + 7-ACA

Names: (7R)-7-(4-carboxybutanamido)cephalosporanate amidohydrolase; 7beta-(4-carboxybutanamido)cephalosporanic acid acylase; CA; GA; GCA; GL-7-ACA acylase; R07402; cephalosporin C acylase; cephalosporin acylase; glutaryl-7-ACA acylase; glutaryl-7-aminocephalosporanic acid acylase; glutaryl-7-aminocephalosporanic-acid acylase
EC numbers: 3.5.1.93 (glutaryl-7-aminocephalosporanic-acid acylase)
Source identifiers: KEGG R07402, MetaCyc 3.5.1.93-RXN, Rhea 23508, SABIO-RK 9513, ModelSEED rxn05112
MetaNetX MNXR111051
